Organism: Homo sapiens
Source: HPMR, functional category of intercellular communication
Parent category: receptor

Members (8):
1. LRP10, LRP11, LRP12, LRP2, LRP3, LRP5, LRP8, VLDLR

Category: low density lipoprotein ldl receptor and ldl receptor related proteins